MNXR160218: Formation of 1-Arachidonoylglycerophosphoinositol by Phospholipase A2

Reaction: Phosphatidylinositol (homo sapiens) (MNXM1104079) + H2O (WATER) = 1-arachidonoyl-sn-glycero-3-phospho-1D-myo-inositol (MNXM1105893) + R total 2 position (MNXM739609)
Not balanced or not checked.

The same reaction in each source database:
- BiGG PAILAR_HSPLA2 (Formation of 1-Arachidonoylglycerophosphoinositol by Phospholipase A2): H+ + R total 2 position + 1-Arachidonoylglycerophosphoinositol = H2O H2O + Phosphatidylinositol (homo sapiens)
